Organism: Homo sapiens

Complexes listed under this subunit:
- [this subunit] x2 [PDB; PDB:8uvi, PDB:8uvd, PDB:8uvg, PDB:8uve, PDB:8uvf, PDB:8uvc]

Subunit: SLC13A3